Biomass synthesis in Lactiplantibacillus plantarum
Subsystem of Koduru2022 - Lactobacillus plantarum ATCC8014 (BioModels MODEL2210190006), a genome-scale metabolic model of Lactiplantibacillus plantarum. It holds 3 reactions.

- 1.37 ATP + 0.28 dATP + 0.22 dCTP + 0.22 dGTP + 0.28 dTTP + 1.37 H2O => 0.01 DNA, LPL specific + 1.37 ADP + 1.37 H+ + 1.37 Phosphate + Diphosphate in the cytoplasm. DNA synthesis, LPL specific, no gene assigned.
- 0.125 L-Alanyl-tRNA(Ala) + 0.04 L-Arginyl-tRNA(Arg) + 0.06 L-Asparaginyl-tRNA(Asn) + 0.06 L-Aspartyl-tRNA(Asp) + 0.306 ATP + 0.011 L-Cysteinyl-tRNA(Cys) + 0.083 L-Glutaminyl-tRNA(Gln) + 0.023 L-Glutamyl-tRNA(Glu) + 0.084 Glycyl-tRNA(Gly) + 2 GTP + 2.306 H2O + 0.017 L-Histidyl-tRNA(His) + 0.043 L-Isoleucyl-tRNA(Ile) + 0.078 L-Leucyl-tRNA(Leu) + 0.066 L-Lysine-tRNA (Lys) + 0.022 L-Methionyl-tRNA (Met) + 0.034 L-Phenylalanyl-tRNA(Phe) + 0.04 L-Prolyl-tRNA(Pro) + 0.056 L-Seryl-tRNA(Ser) + 0.064 L-Threonyl-tRNA(Thr) + 0.006 L-Tryptophanyl-tRNA(Trp) + 0.028 L-Tyrosyl-tRNA(Tyr) + 0.06 L-Valyl-tRNA(Val) => 0.001 L. plantarum-specific protein composition for biomass version 6.0 + 0.306 ADP + 2 GDP + 2.306 H+ + 2.306 Phosphate + 0.125 tRNA(Ala) + 0.04 tRNA(Arg) + 0.06 tRNA(Asn) + 0.06 tRNA(Asp) + 0.011 tRNA(Cys) + 0.106 tRNA (Glu) + 0.084 tRNA(Gly) + 0.017 tRNA(His) + 0.043 tRNA(Ile) + 0.078 tRNA(Leu) + 0.066 tRNA(Lys) + 0.022 tRNA(Met) + 0.034 tRNA(Phe) + 0.04 tRNA(Pro) + 0.056 tRNA(Ser) + 0.064 tRNA(Thr) + 0.006 tRNA(Trp) + 0.028 tRNA(Tyr) + 0.06 tRNA(Val) in the cytoplasm. protein synthesis_LPL belonging to biomass version 6.0, no gene assigned.
- 0.66 ATP + 0.2 CTP + 0.32 GTP + 0.4 H2O + 0.22 UTP => 0.01 RNA, LPL specific + 0.4 ADP + 0.4 H+ + 0.4 Phosphate + Diphosphate in the cytoplasm. RNA synthesis, L.plantarum specific, no gene assigned.